ZNF114: pathway-derived functional interactions
Reactome functional interaction network. Organism: Homo sapiens.

ZNF114 is acted on by [expression control] CTCF.